2 DHKred-OH <=> Actinorhodin
KEGG reaction R06697

Equation:
2 DHKred-OH <=> Actinorhodin

Compounds:
- Actinorhodin (C06691, C32H26O14)
- DHKred-OH (C18358, C16H16O7)

Substrate-product pairs:
- Actinorhodin / DHKred-OH (RC02544)

Comment:
- Dimerization step
